MNXR194203: reaction in the MetaNetX namespace

Reaction: an N-acyl-L-phenylalanine + H2O = a fatty acid + L-phenylalanine
Not balanced or not checked.

The same reaction in each source database:
- Rhea 64112: an N-acyl-L-phenylalanine + H2O = L-phenylalanine + a fatty acid
